MNXR173037: phosphatidylinositol 3-kinase

Reaction: 1-Phosphatidyl-D-myo-inositol + H(+) + ATP = ADP + 1-Phosphatidyl-1D-myo-inositol 3-phosphate
Mass and charge balanced.
Compounds:
- 1-Phosphatidyl-D-myo-inositol (MNXM1106973; sabiorkM:5435), C11H17O13P*2, charge 0, SMILES [*]C(=O)OCC(COP(=O)(O)OC1C(O)C(O)C(O)C(O)C1O)OC([*])=O
- H(+) (MNXM1; mnx:PROTON), H, charge 1, SMILES [H+]
- ATP (MNXM3; chebi:30616), C10H12N5O13P3, charge -4, SMILES NC1=NC=NC2=C1N=CN2[C@@H]1O[C@H](COP(=O)([O-])OP(=O)([O-])OP(=O)([O-])[O-])[C@@H](O)[C@H]1O
- ADP (MNXM40333; chebi:456216), C10H12N5O10P2, charge -3, SMILES NC1=NC=NC2=C1N=CN2[C@@H]1O[C@H](COP(=O)([O-])OP(=O)([O-])[O-])[C@@H](O)[C@H]1O
- 1-Phosphatidyl-1D-myo-inositol 3-phosphate (MNXM726041; sabiorkM:7392), C11H18O16P2*2, charge 0, SMILES [*]C(=O)OCC(COP(=O)(O)OC1C(O)C(O)C(O)C(OP(=O)(O)O)C1O)OC([*])=O
EC numbers: 2.7.1.137 (phosphatidylinositol 3-kinase)

The same reaction in each source database:
- SABIO-RK 3169: ATP + 1-Phosphatidyl-D-myo-inositol = ADP + 1-Phosphatidyl-1D-myo-inositol 3-phosphate
